Regulon: CzrA regulon
Organism: Bacteroides pectinophilus ATCC 43243
Source: RegPrecise 3
Regulator type: Transcription factor
Regulation mode: repressor
Size: 3 genes in 1 operons
Method: comparative genomics reconstruction; positions are relative to the first gene's start codon
Biological process: Zinc resistance; Nickel resistance; Copper resistance; Cobalt resistance; Cadmium resistance
Effector: Zinc ion, (Zn2+); Silver ion, (Ag+); Nickel ion, (Ni2+); Copper ion, (Cu2+); Cobalt ion, (Co2+); Cadmium, ion (Cd2+)
Regulator family: ArsR
Regulator locus tag: BACPEC_01959
Regulog: CzrA - Clostridia-3

Regulated operons:
Operon PF00403-cadA-czrA
  Site: CATATGAATGATTGTTCATATG at -87 (score 6.9)
  PF00403 (BACPEC_01957): Heavy-metal-associated domain
  cadA (BACPEC_01958): Lead, cadmium, zinc and mercury transporting ATPase (EC 3.6.3.3) (EC 3.6.3.5); Copper-translocating P-type ATPase (EC 3.6.3.4)
  czrA (BACPEC_01959): Cadmium-dependent transcriptuin regulator, ArsR family
